HNRNPL (heterogeneous nuclear ribonucleoprotein L)
Signalling relations curated in SPIKE. Organism: Homo sapiens.

Member of: capped, methylated pre-mRNP:CBC complex (complex); Spliceosomal E Complex (complex); Spliceosomal active C complex with lariat containi (complex)
Interacts with: TOP1 (Y2H) [PMID 17145710]; TRAF6 (Y2H) [PMID 17145710, 17353931]; TNFRSF14 (Y2H) [PMID 17145710, 17353931]; SGK1 (Y2H) [PMID 17145710, 17353931]; EIF2B1 (Y2H) [PMID 17145710, 17353931]; ZNRD2 (Y2H) [PMID 17145710]; PCBP2 (IP) [PMID 16713569]; PUF60 (IP) [PMID 17353931]; TMBIM4 (Y2H) [PMID 17145710, 17353931]; BCAR1 (Y2H) [PMID 16169070]; DFFA (Y2H) [PMID 17145710, 17353931]; HNRNPK (IP) [PMID 10772858, 16713569]; DOCK4 (IP) [PMID 17353931]; PJA1 (IP) [PMID 16169070]; RARA (Y2H) [PMID 17145710, 17353931]; PSMC3 (IP) [PMID 16713569]; PTBP1 (IP) [PMID 16713569]; ZNF143 (Y2H) [PMID 17145710]; YWHAZ (Y2H) [PMID 17145710]; ILK (Y2H) [PMID 17145710]; FGFR3 (IP) [PMID 16169070]; SMYD2 (Y2H) [PMID 17145710, 17353931]; HMG20B (IP) [PMID 16169070]; CFLAR (Y2H) [PMID 17145710, 17353931]; CSE1L (IP) [PMID 16169070]